Kinetic measurements of one enzymatic reaction
Homo sapiens: aldehyde reductase (EC 1.1.1.21), AKR1B10 (O60218). Source: Identification and characterization of a novel human aldose reductase-like gene (PMID 9565553).
  - reverse direction; rate law Michaelis-Menten; recombinant; pH 7, 30 °C; Km(Methylglyoxal) 0.00013 M, concentration(Methylglyoxal) 0 to 0.02 M, kcat 42.23 s^-1, concentration(NADPH) 0.0002 M
Homo sapiens: aldehyde reductase (EC 1.1.1.21), AKR1B1 (P15121). Source: Identification and characterization of a novel human aldose reductase-like gene (PMID 9565553).
  - reverse direction; rate law Michaelis-Menten; recombinant; pH 6.2, 30 °C; Km(Methylglyoxal) 2.4e-05 M, concentration(Methylglyoxal) 0 to 0.02 M, kcat 14.1 s^-1, concentration(NADPH) 0.0002 M
Saccharomyces cerevisiae: methylglyoxal reductase (NADPH-dependent) (EC 1.1.1.283).
  - reverse direction; rate law Michaelis-Menten; pH 7, 25 °C; concentration(Methylglyoxal) 0.001 to 0.032 M, specific enz. activity 0.0001273 mol s^-1 g^-1, concentration(unknown compound) 0.00167 mg/ml, concentration(NADPH) 0.0001 M, Km(Methylglyoxal) 0.00588 M
  - reverse direction; rate law Michaelis-Menten; pH 7, 25 °C; concentration(NADPH) 1.5e-10 to 0.0001 M, concentration(unknown compound) 0.00167 mg/ml, concentration(Methylglyoxal) 0.01 M, Km(NADPH) 2e-07 M

Reaction: NADP+ + L-Lactaldehyde <-> H+ + NADPH + Methylglyoxal (SABIO-RK)